MNXR102185: Transport of w-hydroxydecanoic acid by diffusion

Reaction: 10-hydroxydecanoate (MNXM3785) [side 1] = 10-hydroxydecanoate (MNXM3785) [side 2]
Mass and charge balanced. Transport between compartments.
Compounds:
- 10-hydroxydecanoate (MNXM3785; chebi:11305), C10H19O3, charge -1, SMILES O=C([O-])CCCCCCCCCO

The same reaction in each source database:
- BiGG OMHDEACIDTD (Transport of w-hydroxydecanoic acid by diffusion): W-hydroxydecanoicacid [cytosol] = W-hydroxydecanoicacid [endoplasmic reticulum]
- VMH OMHDEACIDTD: w-hydroxydecanoicacid [endoplasmic reticulum] => w-hydroxydecanoicacid [cytosol]
